A drug group

Class
  Cardiovascular agent
  DG01509  Phosphodiesterase V inhibitor

This drug group is Gisadenafil.
KEGG drug group DG01258

Members
  D09621  Gisadenafil (USAN/INN)
  D09622  Gisadenafil besylate (USAN)
